cis-vaccenate biosynthesis (MetaCyc pathway; reactions matched in BKMS-react)

- beta-ketoacyl-[acyl-carrier-protein] synthase II (EC 2.3.1.179) [Escherichia coli K-12 fabF; Bacillus subtilis subsp. subtilis str. 168 fabF]; beta-ketoacyl-[acyl-carrier-protein] synthase I (EC 2.3.1.41) [Homo sapiens FASN, OXSM; Mus musculus Fasn, Oxsm; Saccharomyces cerevisiae S288C CEM1, FAS2; Escherichia coli K-12 fabB; Arabidopsis thaliana KAS1, KAS2, KAS]: cis-9-hexadecenoyl-[acyl-carrier protein] + malonyl-[acyl-carrier protein] = 3-oxo-cis-11-octadecanoyl-[acyl-carrier protein] + CO2 + [acyl-carrier protein]
   note: natural substrates, generic, protein
   ids: MetaCyc 2.3.1.179-RXN; BRENDA BS320877
- oleoyl-[acyl-carrier-protein] hydrolase (EC 3.1.2.14) [Homo sapiens FASN, OLAH; Mus musculus Fasn, Olah; Saccharomyces cerevisiae S288C FAS1; Escherichia coli K-12 tesA; Arabidopsis thaliana FATA, FATA2]: cis-vaccenoyl-[acp] + H2O = cis-vaccenate + soluble [acyl-carrier protein] + H+
   note: natural substrates, generic, protein
   ids: MetaCyc RXN-9555
- enoyl-[acyl-carrier-protein] reductase (NADH) (EC 1.3.1.9) [Saccharomyces cerevisiae S288C FAS1; Escherichia coli K-12 fabI; Arabidopsis thaliana MOD1; Bacillus subtilis subsp. subtilis str. 168 fabI]: cis-vaccenoyl-[acp] + NAD+ = (2E,11Z)-octadeca-2,11-dienoyl-[acp] + NADH + H+
   note: natural substrates
   ids: MetaCyc RXN-9558
- 3-oxoacyl-[acyl-carrier-protein] reductase (EC 1.1.1.100) [Homo sapiens CBR4, FASN; Mus musculus Cbr4, Fasn; Saccharomyces cerevisiae S288C OAR1, FAS2; Escherichia coli K-12 fabG; Arabidopsis thaliana At1g24360; Bacillus subtilis subsp. subtilis str. 168 fabG]: (3R,11Z)-3-hydroxyoctadec-11-enoyl-[acp] + NADP+ = (11Z)-3-oxooctadec-11-enoyl-[acp] + NADPH + H+
   note: natural substrates
   ids: MetaCyc RXN-9556
- 3-hydroxyacyl-[acyl-carrier-protein] dehydratase (EC 4.2.1.59) [Homo sapiens FASN, HTD2; Mus musculus Fasn; Saccharomyces cerevisiae S288C FAS1; Escherichia coli K-12 fabA, fabZ; Arabidopsis thaliana MTHD; Bacillus subtilis subsp. subtilis str. 168 fabZ]: (3R,11Z)-3-hydroxyoctadec-11-enoyl-[acp] = (2E,11Z)-octadeca-2,11-dienoyl-[acp] + H2O
   note: natural substrates
   ids: MetaCyc RXN-9557
Gene names in square brackets are Swiss-Prot proteins with that EC number.